Pathway figure: The accommodation of both dormancy and stress reactiveness during seed imbibition by a bimodular control of ABA responses
Paper: DOG1 controls dormancy independently of ABA core signaling kinases regulation by preventing AFP dephosphorylation through AHG1. Thorben Krüger, et al. Sci Adv. 2025 Feb 28;11(9). PMC11870083, F5

Caption: Schematic representation of ABA dynamics (top) and the DOG1-PP2C module’s operation alongside ABA core signaling in dormant (bottom left), nondormant unstressed (bottom middle), and nondormant stressed seeds (bottom right) during imbibition. ABA levels decrease upon imbibition regardless of the seed’s stress or dormancy status. However, in dormant and stressed seeds, ABA is de novo synthesized at later imbibition stages to prevent sprouting after prolonged hydration. In dormant seeds imbibed under optimal conditions, DOG1 is active, inhibiting AFP activation by AHG1 and maintaining maturation-imposed ABA responses, independent of the early ABA drop. In later stages, active seed maturation responses induce ABA de novo synthesis, which, alongside the priming of SnRK2III activation, sustain ABA responses post-imbibition and prevent germination. In nondormant seeds (e.g., after-ripened or dog1 mutants) imbibed under optimal conditions, DOG1 is inactive (dashed border; shaded), restoring AHG1 and AHG3 functions. AHG1 dephosphorylates AFP1 and AFP2, switching off ABA responses from maturation and leading to AFP disposal in the absence of stress during early imbibition. This disruption of ABA responses, combined with insufficient ABA de novo synthesis in a stress-free environment, promotes germination and growth. In nondormant seeds imbibed under stress, DOG1 remains inactive, activating AFP and destabilizing ABA responses from maturation. While SnRK2III activation remains primed (in dog1 mutants, the activating phosphorylation mark is preserved), high ABA levels from stress-induced de novo synthesis at later imbibition stages prevent PP2CA-mediated SnRKIII repression, rapidly reactivating kinases and triggering ABA responses that halt germination. The question mark indicates unknown, AFP-independent AHG3 functions in germination control. Molecular events during early or late imbibition are shown as brown or blue connectors, respectively, with the DOG1-PP2C module (brown) and ABA core signaling pathway (blue) boxed
